UDP-N-acetyl-alpha-D-glucosamine biosynthesis in Pseudomonas syringae pv. tomato (strain ATCC BAA-871 / DC3000)

Class: Nucleotide-sugar biosynthesis

Sub-pathway: N-acetyl-alpha-D-glucosamine 1-phosphate from alpha-D-glucosamine 6-phosphate (route II)
Step 2 of 2: Bifunctional protein GlmU, gene glmU (PSPTO_5597), UniProt Q87TT6, EC 2.7.7.23, 2.3.1.157
  alpha-D-glucosamine 1-phosphate + acetyl-CoA = N-acetyl-alpha-D-glucosamine 1-phosphate + CoA + H(+) [RHEA:13725]
  N-acetyl-alpha-D-glucosamine 1-phosphate + UTP + H(+) = UDP-N-acetyl-alpha-D-glucosamine + diphosphate [RHEA:13509]
  Cofactors: Mg(2+)
  Location: Cytoplasm
  Evidence for the pathway: by sequence model

Sub-pathway: UDP-N-acetyl-alpha-D-glucosamine from N-acetyl-alpha-D-glucosamine 1-phosphate
Step 1 of 1: Bifunctional protein GlmU, gene glmU (PSPTO_5597), UniProt Q87TT6, EC 2.7.7.23, 2.3.1.157
  alpha-D-glucosamine 1-phosphate + acetyl-CoA = N-acetyl-alpha-D-glucosamine 1-phosphate + CoA + H(+) [RHEA:13725]
  N-acetyl-alpha-D-glucosamine 1-phosphate + UTP + H(+) = UDP-N-acetyl-alpha-D-glucosamine + diphosphate [RHEA:13509]
  Cofactors: Mg(2+)
  Location: Cytoplasm
  Evidence for the pathway: by sequence model
